D-ribose degradation in Escherichia coli O157:H7

Class: Carbohydrate metabolism

Sub-pathway: D-ribose 5-phosphate from beta-D-ribopyranose
Step 1 of 2: D-ribose pyranase, gene rbsD (Z5249), UniProt Q8XAW8, EC 5.4.99.62
  beta-D-ribopyranose = beta-D-ribofuranose [RHEA:25432]
  Location: Cytoplasm
  Function: Catalyzes the interconversion of beta-pyran and beta-furan forms of D-ribose.
Step 2 of 2: Ribokinase, gene rbsK (Z5253), UniProt P0A9J7, EC 2.7.1.15
  D-ribose + ATP = D-ribose 5-phosphate + ADP + H(+) [RHEA:13697]
  Cofactors: Mg(2+)
  Regulation: Activated by a monovalent cation that binds near, but not in, the active site. The most likely occupant of the site in vivo is potassium. Ion binding induces a conformational change that may alter substrate affinity.
  Location: Cytoplasm
  Function: Catalyzes the phosphorylation of ribose at O-5 in a reaction requiring ATP and magnesium. The resulting D-ribose-5-phosphate can then be used either for sythesis of nucleotides, histidine, and tryptophan, or as a component of the pentose phosphate pathway.
  Evidence for the pathway: by sequence model
